Organism: Homo sapiens
Source: CollecTRI2
Regulator class: candidate transcription cofactor
Content: signed links from curated resources and from text mining of abstracts (ExTRI2); counts in brackets are statements of an increase or a decrease

Activated targets (213):
- ABCA1: ExTRI2 (10 up, 0 down); PMID 27343431, 29242172, 25377300, 28576406, 31915322, 32243091
- ABCD2: ExTRI2 (2 up, 0 down); PMID 26849413
- ABCG1 (ATP binding cassette subfamily G member 1): ExTRI2 (3 up, 0 down); PMID 29242172, 32243091
- ABCG2: ExTRI2; PMID 27812982
- ACADM: ExTRI2; PMID 25743752
- ACE: ExTRI2; PMID 21116821
- ACE2: ExTRI2; PMID 37608279
- ADAM10: ExTRI2 (4 up, 0 down); PMID 37451218
- ADIPOQ: ExTRI2 (8 up, 0 down); PMID 25168658, 27667474, 21536037, 19298540, 31475196, 29807101, 27668984, 33857309 and 2 more
- ADM: ExTRI2 (2 up, 0 down); PMID 17651733
- AGPAT3: ExTRI2; PMID 29284664
- AKT1: ExTRI2 (8 up, 5 down); PMID 37353066, 34829834, 20167101, 29152112, 36332682, 19050283, 19359389, 30374107 and 5 more
- APP: ExTRI2; PMID 32149150
- ATG5 (autophagy related 5): ExTRI2 (5 up, 0 down); PMID 21127263, 29324976, 31499136, 26661713, 24897381, 29635244
- ATG7: ExTRI2 (2 up, 0 down); PMID 31787541, 26419929
- ATM: ExTRI2 (2 up, 0 down); PMID 30224064
- BCL2L11: ExTRI2; PMID 34811352
- BDNF: ExTRI2 (3 up, 0 down); PMID 18445478
- BECN1: ExTRI2 (17 up, 2 down); PMID 21554950, 29467553, 34019917, 30775803, 31534497, 28586153, 35505413, 30351219 and 11 more
- BIRC5: ExTRI2 (2 up, 0 down); PMID 20233722
- BMAL1: ExTRI2 (2 up, 1 down); PMID 37169147, 32572457, 36230981
- CAB39: ExTRI2; PMID 30779944, 37339583, 32527986
- CARM1: ExTRI2; PMID 27487449
- CASP3: ExTRI2 (2 up, 0 down); PMID 25045295, 36513394, 33400820
- CD8A: ExTRI2; PMID 34291733
- CDH1: ExTRI2 (2 up, 0 down); PMID 34576076, 32531951
- CDH5: ExTRI2; PMID 18599796
- CDKN1A: ExTRI2, SIGNOR (13 up, 4 down); PMID 19491292, 26464852, 34969758, 20876807, 29545751, 32440146, 20615625, 30651718 and 6 more
- CDKN1B: ExTRI2; PMID 30033086, 25399650, 34201101
- CDKN2A: ExTRI2 (2 up, 0 down); PMID 34775498, 28560405, 31122183
- CEBPA: ExTRI2; PMID 29170122
- CLDN23 (claudin 23): ExTRI2 (2 up, 0 down); PMID 37467886
- CLDN5: ExTRI2; PMID 35269401
- CPT1A: ExTRI2 (3 up, 2 down); PMID 17971295, 25743752, 29272757, 22243683, 28566408, 36948330, 21294903
- CPT1C: ExTRI2, SIGNOR (3 up, 1 down); PMID 21892142, 29151954, 21961029
- CREB1: ExTRI2; PMID 32444674, 19050283
- CRTC1: ExTRI2; PMID 21459320
- CTNS: ExTRI2; PMID 22982317
- CXCL16: ExTRI2; PMID 26285014
- CXCR4 (C-X-C motif chemokine receptor 4): ExTRI2; PMID 31809874
- CYCS: SIGNOR (2 up, 0 down); PMID 17609368
- CYP11A1: ExTRI2; PMID 29501754
- CYP2B6: ExTRI2 (2 up, 0 down); PMID 16988011
- CYP3A4: ExTRI2; PMID 16988011
- DAPK2: ExTRI2 (3 up, 1 down); PMID 37871745, 31116076, 29717115
- DCTN6: ExTRI2 (3 up, 1 down); PMID 32754302, 25129649, 26975583, 21906315, 25399650
- DDIT4: ExTRI2; PMID 33483422
- DMRT1: ExTRI2; PMID 23633457
- DUSP1: ExTRI2 (2 up, 0 down); PMID 25858560
- E2F1: ExTRI2; PMID 37130916
- EDN1: ExTRI2 (2 up, 0 down); PMID 19887561
- EGF: ExTRI2; PMID 37305501
- EGFR: ExTRI2; PMID 29592879
- EIF2AK3: ExTRI2 (2 up, 0 down); PMID 23548904
- EIF2AK4: ExTRI2; PMID 34050352
- EP300: ExTRI2; PMID 34796475
- ERN1: ExTRI2 (3 up, 0 down); PMID 23548904, 24009772
- ERO1A: ExTRI2 (2 up, 0 down); PMID 33495519
- ESRRA: ExTRI2; PMID 26804918
- EZR: ExTRI2; PMID 21602274
- FANCD2: ExTRI2 (2 up, 0 down); PMID 28174693
- FASLG: ExTRI2 (3 up, 0 down); PMID 22330070
- FFAR4 (free fatty acid receptor 4): ExTRI2; PMID 32431178
- FGF21: ExTRI2; PMID 27391974
- FLCN: GOA; PMID 17028174
- FNIP1: GOA; PMID 17028174
- FOS: ExTRI2 (3 up, 1 down); PMID 27106803, 16380538, 26285014, 20696287
- FOXO1: ExTRI2 (4 up, 0 down); PMID 34302638, 29574225, 30578080, 12130586, 24167160, 38218631, 31454158
- FOXO3: ExTRI2 (4 up, 1 down); PMID 20392689, 25322548, 25208626, 34626114, 28330873, 32726033
- FOXP3: ExTRI2 (3 up, 1 down); PMID 31900833, 34988407
- FUNDC1: ExTRI2 (2 up, 0 down); PMID 33212415, 35468677
- FXYD1: ExTRI2; PMID 29383885
- GABARAPL1: ExTRI2; PMID 35201430
- GBF1: ExTRI2; PMID 31056345
- GCG (glucagon): ExTRI2 (2 up, 1 down); PMID 27493247, 25830091, 30518693, 19945441
- GLI2: ExTRI2; PMID 35082605
- GLO1: ExTRI2 (2 up, 0 down); PMID 37348156
- GLP1R: ExTRI2; PMID 28145471
- GLS: ExTRI2; PMID 34107382
- GPX4: ExTRI2; PMID 37733667
- HAPLN1: ExTRI2; PMID 32518807
- HMOX1: ExTRI2 (27 up, 1 down); PMID 27621050, 24763872, 21037234, 23525626, 29778534, 26022128, 26824050, 32197466 and 10 more
- HOXA10: ExTRI2; PMID 35987076
- ICAM1: ExTRI2 (7 up, 3 down); PMID 32991325, 25627546, 24667577, 36260198, 35802672, 26523509, 18599796, 21764059 and 2 more
- IDH2: ExTRI2 (5 up, 0 down); PMID 33219380, 34302638, 32853879
- IFI16: ExTRI2; PMID 21573174
- IGF1 (insulin like growth factor 1): ExTRI2 (5 up, 0 down); PMID 28500773, 29807101, 37042047, 30545741
- IGFBP1: ExTRI2 (3 up, 0 down); PMID 38194365
- IGFBP5: ExTRI2; PMID 32585242
- IL10: ExTRI2 (5 up, 1 down); PMID 28157701, 31900478, 25261236, 19050283, 23883517
- IL2: ExTRI2 (3 up, 0 down); PMID 17097050
- IL21: ExTRI2; PMID 34612140
- IMPA1: ExTRI2; PMID 17919121
- ISYNA1: ExTRI2; PMID 29433360
- ITLN1: ExTRI2; PMID 36652744
- KCNJ10: ExTRI2; PMID 32572457
- KLF14: ExTRI2; PMID 29710485
- LEP: ExTRI2 (2 up, 1 down); PMID 32328611, 29807101, 32556103
- LIPE: ExTRI2; PMID 29946343
- LIPG: ExTRI2; PMID 30653260
- LITAF: ExTRI2 (4 up, 1 down); PMID 21217782, 26717043
- LMNA: ExTRI2; PMID 26115946
- LNPK: ExTRI2 (4 up, 0 down); PMID 19639604
- LPIN1: ExTRI2 (3 up, 1 down); PMID 32080341, 27095772, 25595739
- MACC1: ExTRI2 (3 up, 0 down); PMID 29510730, 32816608
- MAL: ExTRI2; PMID 35082605
- MALAT1: ExTRI2 (2 up, 0 down); PMID 27499160
- MAP1LC3A (microtubule associated protein 1 light chain 3 alpha): ExTRI2 (9 up, 1 down); PMID 28330873, 30775803, 35339432, 33677703, 30363977, 31787541, 29324976, 34688801 and 3 more
- MAP1LC3B: ExTRI2 (4 up, 0 down); PMID 22564965, 34326874, 24113030, 28696138, 32393385
- MAP3K5: ExTRI2; PMID 20083342
- MAPK8: ExTRI2 (2 up, 1 down); PMID 29148173, 32080341
- MBP: ExTRI2; PMID 35082605
- MFN2: ExTRI2; PMID 37871745
- MIR23A: ExTRI2; PMID 27274280
- MIR34A: ExTRI2 (2 up, 0 down); PMID 37898661, 31533227
- MLIP (muscular LMNA interacting protein): ExTRI2 (2 up, 0 down); PMID 20615625
- MMP13 (matrix metallopeptidase 13): ExTRI2; PMID 32764573
- MMP14: ExTRI2; PMID 24255018
- MMP2: ExTRI2 (2 up, 0 down); PMID 31841039, 24255018
- MRC1: ExTRI2 (2 up, 0 down); PMID 26285014, 35028455
- MSN: ExTRI2; PMID 21602274
- MYH6: ExTRI2; PMID 36149397, 31957433
- MYLK: ExTRI2; PMID 32046856
- MYOG: ExTRI2; PMID 24043309
- NAMPT: ExTRI2, SIGNOR (5 up, 0 down); PMID 18477450, 24414799, 19887595, 36441689
- NDUFA13 (NADH:ubiquinone oxidoreductase subunit A13): ExTRI2; PMID 35908189
- NEAT1: ExTRI2; PMID 37056929
- NEDD4L: ExTRI2; PMID 37240137
- NFE2L2: ExTRI2 (9 up, 0 down); PMID 29778534, 37028606, 33432550, 36230981, 37806469, 32317087, 32815398, 34787456 and 4 more
- NOS3: ExTRI2 (16 up, 0 down); PMID 21145922, 17519230, 30217073, 29934523, 31744135, 36354682, 19442239, 24211585 and 4 more
- NQO1: ExTRI2 (2 up, 0 down); PMID 27621050, 29433360
- NR0B2: ExTRI2 (3 up, 0 down); PMID 26044878, 21920351
- NR1H3: ExTRI2 (9 up, 1 down); PMID 27343431, 35922515, 29242172, 29140707, 25377300, 26790190
- NRF1: ExTRI2 (2 up, 0 down); PMID 30993829, 23050650
- NSUN2: ExTRI2; PMID 37130916
- NUP62: ExTRI2 (2 up, 1 down); PMID 22564965, 29324976, 29666899, 31383361, 26419929
- OCLN: ExTRI2 (3 up, 0 down); PMID 35753505, 34576076, 35269401
- OGG1: ExTRI2; PMID 30031925
- OGT: ExTRI2 (2 up, 0 down); PMID 34050207
- OPA1: ExTRI2 (2 up, 0 down); PMID 30516280, 32984338, 37202752
- OPALIN: ExTRI2; PMID 35082605
- PCK2: ExTRI2; PMID 36332682, 28565878
- PCNA: ExTRI2 (2 up, 0 down); PMID 34943016, 31558185
- PDGFRA: ExTRI2; PMID 29592879
- PDGFRB: ExTRI2; PMID 29592879
- PDK4: ExTRI2; PMID 32826848
- PFKFB3: ExTRI2; PMID 27551487
- PGD: ExTRI2; PMID 32829780
- PIK3C3: ExTRI2; PMID 23669030, 28299793
- PINK1: ExTRI2 (2 up, 0 down); PMID 35339432, 36387221, 35292112
- PMAIP1: ExTRI2; PMID 31682805
- PNPLA2: ExTRI2 (2 up, 1 down); PMID 29574225, 29946343, 27234712, 31454158
- PPARA: ExTRI2 (11 up, 0 down); PMID 20139613, 28586153, 32279997, 24722377, 32104276, 19182950, 31430456, 32654534 and 4 more
- PPARG (peroxisome proliferator activated receptor gamma): ExTRI2 (2 up, 1 down); PMID 37353066, 36999720, 29170122, 25377300, 28431975
- PPARGC1A: ExTRI2 (41 up, 4 down); PMID 20643772, 31427436, 20368732, 36063604, 34302638, 31778310, 32206298, 31957433 and 50 more
- PPM1D: ExTRI2 (2 up, 0 down); PMID 10553950
- PRDM16: ExTRI2 (6 up, 0 down); PMID 36063604, 27641099, 26456563, 27133810
- PRKAA2: ExTRI2 (2 up, 0 down); PMID 30775803
- PRKCQ: ExTRI2; PMID 22330070
- PRKCZ: ExTRI2; PMID 19414597
- PRKDC: ExTRI2 (2 up, 0 down); PMID 30224064
- PRPS1: ExTRI2; PMID 29074724
- PTGS2: ExTRI2 (9 up, 0 down); PMID 18276112, 22330070, 15896711, 24372551, 27230958
- PTK2: ExTRI2 (2 up, 0 down); PMID 29066806, 22848421
- RAC1: ExTRI2; PMID 17519230, 28440461
- RAG1: ExTRI2; PMID 30037614
- RDX: ExTRI2; PMID 21602274
- RETSAT: ExTRI2; PMID 37759171
- RHOA: ExTRI2; PMID 21602274
- RNF115: ExTRI2; PMID 24403860
- SAT1: ExTRI2; PMID 18062919
- SCARB1: ExTRI2 (2 up, 0 down); PMID 36354682
- SENP1 (SUMO specific peptidase 1): ExTRI2; PMID 34272364
- SESN2 (sestrin 2): ExTRI2 (4 up, 0 down); PMID 37183711, 22982090, 25337554, 33483422
- SIRT1: ExTRI2 (22 up, 3 down); PMID 27667474, 23603572, 36149397, 26946533, 30775803, 20421294, 29467553, 25322548 and 22 more
- SIRT3: ExTRI2 (7 up, 1 down); PMID 28965081, 34902361, 31742890, 33679402, 30031925, 31712319, 35981603, 31931835 and 1 more
- SIRT7: ExTRI2; PMID 36587031
- SLC22A1: ExTRI2; PMID 27655410
- SLC2A2: ExTRI2; PMID 36656866
- SLC2A3: ExTRI2 (2 up, 0 down); PMID 32873793
- SLC2A4: ExTRI2, SIGNOR (13 up, 0 down); PMID 17609368, 20816671, 31874063, 15235328, 26471090, 32085882, 37333333, 31766382 and 4 more
- SLC7A11 (solute carrier family 7 member 11): ExTRI2; PMID 33194006
- SLC7A2: ExTRI2; PMID 36639771
- SLC8A1: ExTRI2 (2 up, 0 down); PMID 27106803
- SNAI1: ExTRI2; PMID 26285014
- SOD2: ExTRI2 (5 up, 1 down); PMID 19442239, 24072697, 30031925, 29257217, 16380484, 31240928
- SPARC: ExTRI2 (2 up, 0 down); PMID 20460104, 38106051
- SQSTM1: ExTRI2 (4 up, 0 down); PMID 33677703, 35468677, 24897381, 28696138
- SRC: ExTRI2; PMID 31515527
- SREBF2: ExTRI2 (2 up, 0 down); PMID 27211556, 18381066, 37806469
- STAR: ExTRI2 (3 up, 0 down); PMID 21334384, 29501754
- STAT2: ExTRI2 (2 up, 0 down); PMID 28440504, 38186314
- STAT3: ExTRI2; PMID 32791889
- STIM1: ExTRI2; PMID 31381180, 23625915
- STK11: ExTRI2 (4 up, 1 down); PMID 24469340, 37821951, 21876548, 31160601, 33234350, 29507591, 33602787
- SURF1 (SURF1 cytochrome c oxidase assembly factor): ExTRI2; PMID 26386875
- SYK: ExTRI2; PMID 22848421
- TFAM: ExTRI2 (2 up, 0 down); PMID 23050650, 31529536
- TFE3: ExTRI2; PMID 33898433
- TJP1: ExTRI2 (2 up, 1 down); PMID 35753505, 20723579, 31604003
- TNFRSF10B: ExTRI2; PMID 35039880
- TNFSF15 (TNF superfamily member 15): ExTRI2 (2 up, 0 down); PMID 21217782
- TP53 (tumor protein p53): ExTRI2 (10 up, 1 down); PMID 26225749, 20615625, 25322548, 32440146, 21945951, 22267730, 32273511, 25129649 and 4 more
- TSC1: ExTRI2; PMID 20448661, 32244053
- TSC2: ExTRI2 (4 up, 1 down); PMID 20448661, 27248356, 18550814, 33561653, 16391386, 20530556, 20890104, 34326874 and 2 more
- TXN2: ExTRI2; PMID 32839348
- TXNIP: ExTRI2 (2 up, 1 down); PMID 28651973, 18625049, 34569605
- UCP1: ExTRI2 (11 up, 0 down); PMID 36063604, 28117414, 30195493, 32863211, 26456563, 29217172, 27133810, 29946343
- UCP2: ExTRI2 (3 up, 0 down); PMID 17971295, 21597006, 32654534
- UCP3: SIGNOR (2 up, 0 down); PMID 17609368
- ULK1: ExTRI2 (18 up, 5 down); PMID 21521945, 28330873, 21403467, 21460621, 37339583, 34490108, 37225695, 31703252 and 17 more
- UTRN: ExTRI2; PMID 28188344
- ZNF318: ExTRI2; PMID 31160601

Repressed targets (166):
- PPP2CA: ExTRI2; PMID 28438603
- KISS1: ExTRI2; PMID 22582096
- ITGB1: ExTRI2 (0 up, 2 down); PMID 22943849
- PLK4: ExTRI2 (0 up, 4 down); PMID 32316320
- MMP3: ExTRI2 (1 up, 3 down); PMID 26946533, 25457105, 27158245
- CFTR: ExTRI2 (1 up, 3 down); PMID 12519745, 18752001, 31404823, 33655768
- CXCL10: ExTRI2; PMID 23180823
- BCL2: ExTRI2 (5 up, 4 down); PMID 21768291, 20233722, 31558185, 30877973, 33400820, 27322552, 27899819, 30419344 and 2 more
- ANGPTL3: ExTRI2; PMID 31273790
- CCL2: ExTRI2 (2 up, 4 down); PMID 23180823, 29247827, 22330806, 26523509, 35802672
- TXN: ExTRI2 (1 up, 1 down); PMID 32606805, 19442239, 18625049
- KLF5: ExTRI2; PMID 31534497
- TRPC6: ExTRI2; PMID 31778750
- CIDEC: ExTRI2 (0 up, 2 down); PMID 25315694
- HAS2 (hyaluronan synthase 2): ExTRI2; PMID 33543028
- IL4 (interleukin 4): ExTRI2 (1 up, 1 down); PMID 28157701, 32726033
- IL6ST: ExTRI2; PMID 29247827
- FOXM1: ExTRI2 (1 up, 1 down); PMID 35264465, 36620877
- HAMP: ExTRI2; PMID 35538889
- GDAP1: ExTRI2 (0 up, 2 down); PMID 30093355
- CCNB1 (cyclin B1): ExTRI2; PMID 37284309
- ACACA: ExTRI2 (10 up, 17 down); PMID 29170122, 27693630, 20698539, 29513571, 22670709, 35121743, 18482975, 24424053 and 38 more
- RPS6KB1: ExTRI2 (2 up, 9 down); PMID 29281211, 24582751, 29546532, 22500211, 34304250, 31745071, 33694332, 20167101 and 5 more
- CFLAR (CASP8 and FADD like apoptosis regulator): ExTRI2 (1 up, 1 down); PMID 19896469
- SQLE: ExTRI2 (1 up, 1 down); PMID 31356817
- CCL3: ExTRI2; PMID 16563350
- HK2: ExTRI2 (1 up, 1 down); PMID 38094249, 37171230
- IL1B (interleukin 1 beta): ExTRI2 (1 up, 4 down); PMID 25362043, 31602228, 27354217, 32726033, 37808167, 28653238
- SOCS3: ExTRI2 (1 up, 1 down); PMID 25512602, 24982243
- BAX: ExTRI2; PMID 34326874, 31176127
- CDK2: ExTRI2 (1 up, 2 down); PMID 27449088, 25307521
- CASP1: ExTRI2; PMID 32194991
- HSF1: ExTRI2; PMID 25425574
- ANO1 (anoctamin 1): ExTRI2; PMID 33655768
- HDAC6: GOA
- APLN (apelin): ExTRI2; PMID 29247827
- TGFB1: ExTRI2 (0 up, 7 down); PMID 26718214, 33758530, 36513394, 37037116, 37626911
- HSPA5: ExTRI2 (0 up, 2 down); PMID 24009772, 31341250
- EIF4E: GOA
- BARD1: ExTRI2; PMID 35922515
- CCNL2: ExTRI2; PMID 23300996
- CDK4: ExTRI2; PMID 32440146
- GFPT1: ExTRI2; PMID 33916835
- EEF2K: ExTRI2; PMID 31404823
- BMI1: ExTRI2 (0 up, 4 down); PMID 26717043
- MLXIPL: ExTRI2 (1 up, 1 down); PMID 27702549, 37759171
- ELAVL1: ExTRI2 (1 up, 3 down); PMID 17919121, 36720359, 29563610, 15342649
- KCNA5: ExTRI2; PMID 30279167, 26176766
- SERPINE1: ExTRI2 (1 up, 2 down); PMID 28848135, 23819014, 26285014, 27230958
- HSPA4 (heat shock protein family A (Hsp70) member 4): ExTRI2; PMID 27903966
- DNAH8: ExTRI2; PMID 27903966
- MUC5AC: ExTRI2 (2 up, 1 down); PMID 36165197
- IL23A: ExTRI2 (0 up, 3 down); PMID 27889761, 27354217
- ERBB2: ExTRI2; PMID 19106626
- HIF1A: ExTRI2 (8 up, 13 down); PMID 23791554, 16516166, 32396674, 12900407, 35526731, 25499970, 36076931, 34520103 and 12 more
- BACE1: ExTRI2; PMID 35491023
- ACVRL1: ExTRI2; PMID 36091775
- GSK3B: ExTRI2 (1 up, 1 down); PMID 27602497, 33812996
- IDO1: ExTRI2; PMID 29133053
- TBC1D4: ExTRI2 (1 up, 1 down); PMID 33872597, 23834207, 17327455, 21677352, 20501641
- MITF: ExTRI2; PMID 30579288
- BRCA1: ExTRI2; PMID 35922515
- MMP1: ExTRI2 (1 up, 2 down); PMID 35414794, 25457105
- SMAD3: ExTRI2 (0 up, 2 down); PMID 25278128, 34002012
- PKM: ExTRI2 (0 up, 3 down); PMID 28583828, 26291325, 30625338
- SCD: ExTRI2, SIGNOR (1 up, 4 down); PMID 21478464, 35271998, 33879068, 35633176, 32526241
- APC (APC regulator of Wnt signaling pathway): ExTRI2; PMID 23883517
- PRKCA: ExTRI2; PMID 22244860
- SOX9: ExTRI2; PMID 34666245
- IL6: ExTRI2 (5 up, 10 down); PMID 27106803, 21774820, 17615159, 19050283, 37353066, 36586434, 38175326, 33048256 and 7 more
- EIF4G1: GOA
- PEBP1: ExTRI2; PMID 29247827
- SLC2A1: ExTRI2 (2 up, 2 down); PMID 28230866, 36656866, 37171230, 27476171, 30578080
- HSPD1 (heat shock protein family D (Hsp60) member 1): ExTRI2; PMID 27325206
- S100A4: ExTRI2; PMID 36817136
- IL13 (interleukin 13): ExTRI2 (0 up, 2 down); PMID 38175326, 28157701
- HMGB1 (high mobility group box 1): ExTRI2 (1 up, 4 down); PMID 34388483, 29089150, 26218280
- SIAH1: ExTRI2; PMID 30057793
- CCR2 (C-C motif chemokine receptor 2): ExTRI2 (0 up, 3 down); PMID 26799633
- STUB1: ExTRI2; PMID 34988407
- RUNX2: ExTRI2 (0 up, 2 down); PMID 27256105
- MIR519D: ExTRI2; PMID 30473753
- HSP90AA1: ExTRI2 (2 up, 2 down); PMID 31936169, 27903966
- IRAK4: ExTRI2; PMID 28964808
- SPTLC1: ExTRI2; PMID 16868748
- RAB10: ExTRI2; PMID 32346312
- CDK6: ExTRI2; PMID 32754302
- NOX4: ExTRI2 (1 up, 1 down); PMID 33332718, 22303451, 35813614
- TRAF3IP2: ExTRI2 (0 up, 2 down); PMID 24561578
- SREBF1: ExTRI2 (8 up, 16 down); PMID 20139613, 29574225, 24722377, 32080341, 28487951, 36948330, 34536608, 31108350 and 24 more
- FGF23: ExTRI2; PMID 29861059
- CRY1 (cryptochrome circadian regulator 1): ExTRI2; PMID 30500822
- CCND1: ExTRI2 (1 up, 2 down); PMID 32438621, 22212710, 21427236, 32440146
- SMAD4: ExTRI2 (1 up, 2 down); PMID 25428125
- MAPK14: ExTRI2 (2 up, 3 down); PMID 27109475, 37976900, 20083342, 25151490, 37447331
- VCAM1: ExTRI2 (7 up, 5 down); PMID 25627546, 26824050, 28632765, 36260198, 21940946, 15504342, 26523509, 18369362 and 1 more
- ACACB: ExTRI2 (1 up, 3 down); PMID 20599696, 35633176
- CPS1: ExTRI2; PMID 28538732
- GJA1: ExTRI2 (4 up, 5 down); PMID 33564961, 24423443, 29392082, 25591781, 25605500
- HMGCR: ExTRI2 (0 up, 7 down); PMID 30537987, 29805284, 9208914, 29934523, 35633176, 16405649, 20017484, 28621732
- DDIT3: ExTRI2 (0 up, 3 down); PMID 30535464, 24009772, 27650555
- RIPK1: ExTRI2 (0 up, 3 down); PMID 37384704
- SLPI: ExTRI2; PMID 28427181
- LTF: ExTRI2; PMID 32191914
- COL1A2: ExTRI2; PMID 29253500
- MMP9: ExTRI2 (3 up, 3 down); PMID 36513394, 25217963, 31324733, 28699677, 21402702
- CXCL3: ExTRI2; PMID 25362043
- PRRT2 (proline rich transmembrane protein 2): ExTRI2; PMID 23195633
- DNM1L: ExTRI2 (1 up, 1 down); PMID 30444033, 32433544, 24897381
- FASN: ExTRI2 (3 up, 13 down); PMID 30226553, 20698539, 22670709, 30625338, 18482975, 35916211, 24944601, 35633176 and 8 more
- SLC5A1: ExTRI2 (0 up, 2 down); PMID 28771713, 26972986
- NR1H4: ExTRI2 (0 up, 2 down); PMID 27090119, 36846903
- GHSR: ExTRI2; PMID 31809874
- MTOR: ExTRI2 (6 up, 46 down); PMID 26110568, 19625624, 32396674, 31344867, 25401040, 26334087, 24419061, 23178462 and 53 more
- CRMP1: ExTRI2; PMID 37003404
- RETN: ExTRI2 (0 up, 3 down); PMID 19298540
- G6PC1: ExTRI2, SIGNOR (1 up, 3 down); PMID 21892142, 36332682, 12130586, 28565878
- CYP19A1: ExTRI2 (1 up, 2 down); PMID 23566437, 24037887, 27875786, 31899947, 23584792
- CEBPB: ExTRI2 (0 up, 3 down); PMID 31691998, 36999720, 29563610
- CXCL8: ExTRI2 (1 up, 2 down); PMID 21774820, 35802672, 35028455
- PKN3: ExTRI2; PMID 36723798
- IL6R (interleukin 6 receptor): ExTRI2; PMID 30988378
- GPAM: ExTRI2; PMID 10051453
- STAT1 (signal transducer and activator of transcription 1): ExTRI2 (0 up, 6 down); PMID 23180823, 37427856, 37184353, 25858560
- MAPK1: ExTRI2 (2 up, 3 down); PMID 25493642, 29262554, 28033353, 18502715
- ASS1: ExTRI2; PMID 35674458
- FAS: ExTRI2 (1 up, 1 down); PMID 35007761, 36948330, 34181935, 32654534
- CDK1: ExTRI2; PMID 37284309
- NFATC1: ExTRI2; PMID 20696287
- RPTOR: ExTRI2 (2 up, 2 down); PMID 33561653, 35505413, 21896783, 27639899, 23592276
- LUM (lumican): ExTRI2 (0 up, 2 down); PMID 31406961, 30283082
- EPO: ExTRI2; PMID 27449088
- TNF (tumor necrosis factor): ExTRI2 (1 up, 7 down); PMID 23180823, 19050283, 29467553, 38175326, 24337047, 31602228, 20421294
- CD274: ExTRI2 (1 up, 3 down); PMID 37678921, 37717372
- PTEN: ExTRI2; PMID 31960779
- MYC (MYC proto-oncogene, bHLH transcription factor): ExTRI2; PMID 37898661, 23669565
- HNF4A (hepatocyte nuclear factor 4 alpha): ExTRI2 (0 up, 2 down); PMID 30405404, 28196117
- KHDRBS1: ExTRI2 (0 up, 2 down); PMID 30775803
- IFNG: ExTRI2 (0 up, 2 down); PMID 19486896, 23883517
- FN1: ExTRI2 (0 up, 2 down); PMID 25278128, 23041647
- SKP2 (S-phase kinase associated protein 2): ExTRI2; PMID 27487449
- BNIP3: ExTRI2 (0 up, 3 down); PMID 30683904
- PNPLA3: ExTRI2; PMID 36937355
- ACSS2: ExTRI2; PMID 32922914, 34381734
- VEGFA: ExTRI2 (5 up, 6 down); PMID 30988808, 17651733, 16516166, 32531951, 30057793, 16518831, 34388483, 27035650 and 3 more
- NPY: ExTRI2 (1 up, 1 down); PMID 21893042, 18436530, 23056530
- PLEK: ExTRI2 (0 up, 2 down); PMID 22244860, 23195633
- CAT (catalase): ExTRI2 (2 up, 1 down); PMID 24167160, 19442239
- ACTA1: ExTRI2 (0 up, 4 down); PMID 25278128, 36716817, 27756878, 34002012
- IL17A: ExTRI2 (0 up, 2 down); PMID 27354217, 23883517
- SHC1 (SHC adaptor protein 1): ExTRI2 (0 up, 2 down); PMID 28728079
- MID1IP1: ExTRI2; PMID 35916211, 30700011
- RELA: ExTRI2 (1 up, 1 down); PMID 31253430, 30776356
- AHSG: ExTRI2 (1 up, 5 down); PMID 26194078, 23948064
- INS: ExTRI2 (0 up, 2 down); PMID 26105159, 29807101
- DUOX2: ExTRI2; PMID 22244860
- YAP1: ExTRI2 (0 up, 5 down); PMID 37925428, 37759984, 34301937
- APOA1: ExTRI2; PMID 27896567
- BCAT2: ExTRI2; PMID 33097833
- MYH4: ExTRI2; PMID 36149397, 32406303
- ERBB3: ExTRI2; PMID 36007575
- SLC9A3: ExTRI2; PMID 38047302
- BCL2A1: ExTRI2 (0 up, 2 down); PMID 37864589, 32829780
- TET2: ExTRI2; PMID 31900833
- TNFSF11: ExTRI2; PMID 26713363
- EIF4EBP1: ExTRI2 (0 up, 5 down); PMID 27871897, 29281211, 22500211, 31211467, 20142804, 28440448, 32719745, 29554968

Targets with no sign in the literature, given a positive sign by the database's default rules (64):
- ORAI1 (ORAI calcium release-activated calcium modulator 1): ExTRI2; PMID 24080823
- WDR45B (WD repeat domain 45B): ExTRI2; PMID 37620393
- BCL6 (BCL6 transcription repressor): ExTRI2; PMID 37427856
- CPT1B (carnitine palmitoyltransferase 1B): ExTRI2; PMID 32279997
- EGLN1 (egl-9 family hypoxia inducible factor 1): ExTRI2; PMID 35538889
- GSR (glutathione-disulfide reductase): ExTRI2; PMID 31530934
- SLCO1A2 (solute carrier organic anion transporter family member 1A2): ExTRI2; PMID 30348897
- IL12B (interleukin 12B): ExTRI2; PMID 36586434
- CFL1 (cofilin 1): ExTRI2; PMID 28440461
- BMP2 (bone morphogenetic protein 2): ExTRI2; PMID 32191914
- NUAK2 (NUAK family kinase 2): ExTRI2; PMID 11284715
- INHBB (inhibin subunit beta B): ExTRI2; PMID 32191914
- NOX1 (NADPH oxidase 1): ExTRI2; PMID 37976900
- TBK1 (TANK binding kinase 1): ExTRI2; PMID 36384137
- MIR370 (microRNA 370): ExTRI2; PMID 28042511
- RBMS3 (RNA binding motif single stranded interacting protein 3): ExTRI2; PMID 17919121
- ADAMTS1 (ADAM metallopeptidase with thrombospondin type 1 motif 1): ExTRI2; PMID 25142777
- BAK1 (BCL2 antagonist/killer 1): ExTRI2; PMID 34118038
- HK1 (hexokinase 1): ExTRI2; PMID 29272757
- ABCB11 (ATP binding cassette subfamily B member 11): ExTRI2; PMID 33581308
- CNR1 (cannabinoid receptor 1): ExTRI2; PMID 34181935
- RRM2 (ribonucleotide reductase regulatory subunit M2): ExTRI2; PMID 28431975
- GATA3 (GATA binding protein 3): ExTRI2; PMID 29546532
- NLRP3 (NLR family pyrin domain containing 3): ExTRI2; PMID 37110714
- TERT (telomerase reverse transcriptase): ExTRI2; PMID 30475873
- VASP (vasodilator stimulated phosphoprotein): ExTRI2; PMID 26110568
- GGH (gamma-glutamyl hydrolase): ExTRI2; PMID 23116772
- MCU (mitochondrial calcium uniporter): ExTRI2; PMID 32956760, 31712319
- TRAP1 (TNF receptor associated protein 1): ExTRI2; PMID 34107382
- MYH2 (myosin heavy chain 2): ExTRI2; PMID 32406303
- APOA5 (apolipoprotein A5): ExTRI2; PMID 16051671
- G6PD (glucose-6-phosphate dehydrogenase): ExTRI2; PMID 31285420
- CRH (corticotropin releasing hormone): ExTRI2; PMID 34181935
- CCNA2 (cyclin A2): ExTRI2; PMID 24012615, 21427236
- KL (klotho): ExTRI2; PMID 36829944
- CLOCK (clock circadian regulator): ExTRI2; PMID 37874505
- TDG (thymine DNA glycosylase): ExTRI2; PMID 32728616
- ELN (elastin): ExTRI2; PMID 25142777
- HDAC5 (histone deacetylase 5): ExTRI2; PMID 23926128
- ACLY (ATP citrate lyase): ExTRI2; PMID 34323067
- KLF2 (KLF transcription factor 2): ExTRI2; PMID 37976900
- AGRP (agouti related neuropeptide): ExTRI2; PMID 23056530
- MIR320A (microRNA 320a): ExTRI2; PMID 32991325
- SNRK (SNF related kinase): ExTRI2; PMID 15733851
- PDK3 (pyruvate dehydrogenase kinase 3): ExTRI2; PMID 30581339
- MFF (mitochondrial fission factor): ExTRI2; PMID 36993655
- CAMP (cathelicidin antimicrobial peptide): ExTRI2; PMID 34584119
- TFEB (transcription factor EB): ExTRI2; PMID 26305401
- MTFR1 (mitochondrial fission regulator 1): ExTRI2; PMID 34926459
- KCNQ1 (potassium voltage-gated channel subfamily Q member 1): ExTRI2; PMID 31122183
- NME1 (NME/NM23 nucleoside diphosphate kinase 1): ExTRI2; PMID 16847342
- NUAK1 (NUAK family kinase 1): ExTRI2; PMID 34259310
- RNASE7 (ribonuclease A family member 7): ExTRI2; PMID 34584119
- GABPA (GA binding protein transcription factor subunit alpha): ExTRI2; PMID 29915361
- RHO (rhodopsin): ExTRI2; PMID 28065882
- EPAS1 (endothelial PAS domain protein 1): ExTRI2; PMID 28431975
- SLC13A5 (solute carrier family 13 member 5): ExTRI2; PMID 34323067
- UHMK1 (U2AF homology motif kinase 1): ExTRI2; PMID 32580279
- TRH (thyrotropin releasing hormone): ExTRI2; PMID 34181935
- HAND2 (heart and neural crest derivatives expressed 2): ExTRI2; PMID 32191914
- CDKAL1 (CDKAL1 threonylcarbamoyladenosine tRNA methylthiotransferase): ExTRI2; PMID 31122183
- TAC1 (tachykinin precursor 1): ExTRI2; PMID 34748042
- WDR45 (WD repeat domain 45): ExTRI2; PMID 28561066, 37620393
- AKAP1 (A-kinase anchoring protein 1): ExTRI2; PMID 26437602

Regulator: PRKAA1 (protein kinase AMP-activated catalytic subunit alpha 1)
